Slc51b (MGI:MGI:3582052)
GO-CAM causal activity model. Organism: Mus musculus.

Annotated activities:
- Slc51b acts causally upstream of or within obsolete organic substance transport [physical interaction: PMID 12719432]
- Slc51b has protein binding; input Slc51a [physical interaction: PMID 17650074]
- Slc51b has transmembrane transporter activity [physical interaction: PMID 12719432]
Other statements:
- Slc51b (located in plasma membrane) [sequence orthology: PMID 12719432]